Pathway figure: Metabolomics-Driven Identification of the Rate-Limiting Steps in 1-Propanol Production
Paper: Metabolomics-Driven Identification of the Rate-Limiting Steps in 1-Propanol Production. Toshiyuki Ohtake, et al. Front Microbiol. 2022;13:871624. PMC9048197, F1

Caption: Illustration of the keto-acid pathway for 1-propanol synthesis. Schematic illustration of the threonine pathway (denoted by the green arrow) and the citramalate pathway (denoted by the blue arrow) for the synthesis of 1-propanol in E. coli from glucose as previously described in . Genes not overexpressed are noted in gray font. Cross mark indicates that the pathway was blocked via gene deletion. The deleted gene encode for 2-isopropylmalate synthase (leuA). PEP, phosphoenolpyruvate; cimA, citramalate synthase from Methanococcus jannaschii (MJ); KivD, alpha-ketoisovalerate decarboxylase from Lactococcus lactis (LL); YqhD, alcohol dehydrogenase from Escherichia coli (EC).
